Regulon: MsmR regulon
Species: Arthrobacter aurescens TC1
Database: RegPrecise 3
Biological process: Sugar utilization
Regulator family: LacI
Regulator locus tag: AAur_3250
Regulog: MsmR - Micrococcineae
Regulator type: Transcription factor
Regulation mode: repressor
Size: 6 genes in 2 operons
Method: comparative genomics reconstruction; positions are relative to the first gene's start codon

Regulated operons:
- msmE-msmF-msmG-thuA-AAur_3255. Sites: TCATCGATACGCATCGTCGA at -59 (score 6.4); TCGTCGATACGCATCGATAA at -46 (score 6.5). Genes: msmE (AAur_3251): Multiple sugar ABC transporter, substrate-binding protein; msmF (AAur_3252): Multiple sugar ABC transporter, permease protein 1; msmG (AAur_3253): Multiple sugar ABC transporter, permease protein 2; thuA (AAur_3254): Trehalose utilization protein; AAur_3255: putative dehydrogenase.
- msmR. Sites: TTCTCGATGCGCATCGACGA at -75 (score 6.4); TCGACGATACGCATCGACAA at -62 (score 6.4). Genes: msmR (AAur_3250): Multiple sugar utilization transcriptional regulator MsmR, LacI family.
